Pathway figure: Proposed model for the actions of dietary hydrolysable tannins (HTs) on skatole synthesis and degradation
Paper: Effect of Supplementing Hydrolysable Tannins to a Grower–Finisher Diet Containing Divergent PUFA Levels on Growth Performance, Boar Taint Levels in Back Fat and Intestinal Microbiota of Entire Males. Marco Tretola, et al. Animals (Basel). 2019 Dec;9(12):1063. PMC6940899, F3
Possible Homo sapiens genes, matched automatically to the figure's text: CD36

Caption: Proposed model for the actions of dietary hydrolysable tannins (HTs) on skatole synthesis and degradation. Panel (A): Skatole is produced via the fermentation of L-tryptophan (Trp) by the gut microbiota []. The last step of the pathway is performed by the decarboxylases of several Clostridiales (Clostridium scatologenes, Clostridium nauseum) and several Lactobacillales (Lactobillus helveticus, Lactobillus sp 11201), among others []. Tryptophan originates from the naturally occurring cell debris of apoptotic cells, and its amount is increased by the inflammatory response in the gut []. Skatole is then transferred from the gut to the plasma where it can be either incorporated into adipose tissues or degraded in the liver and subsequently excreted by the kidney. Panel (B): Dietary HTs and/or their metabolites positively enhance the proportion of the Oscillospira species in the gut. Oscillospira-mediated butyrate inhibits the inflammatory response in the gut, thus leading to less cell debris and tryptophan available for S production. In addition, dietary HTs reduce the proportion of Streptococci and Proteobacteria in the gut, thus limiting the Streptococci and Proteobacteria-born inflammatory response. Moreover, dietary HTs decrease the amounts of Lactobacillaceae, which are involved in S production from tryptophan.
